EC 2.5.1.15: dihydropteroate synthase (BRENDA) (part 1 of 5)
Reaction: (7,8-dihydropterin-6-yl)methyl diphosphate + 4-Aminobenzoate = diphosphate + 7,8-dihydropteroate
Class: Transferases > Transferring alkyl or aryl groups, other than methyl groups > Transferring alkyl or aryl groups, other than methyl groups (only sub-subclass identified to date)
Synonyms: 6-hydroxymethyl-7,8-dihydropteroate synthase, 7,8-dihydropteroate synthase, 7,8-dihydropteroate synthetase, 7,8-dihydropteroic acid synthetase, DHPS, DHPS/DHPR, dihydroneopterin aldolase-dihydropterin pyrophosphokinase-dihydropteroate synthase, dihydropteroate diphosphorylase, dihydropteroate synthase, dihydropteroate synthetase, dihydropteroic synthetase, FolP, folP1, hydroxymethyldihydropterin pyrophosphokinase-dihydropteroate synthase, MbDHPS, MtDHPS, Mycobacterium tuberculosis dihydropteroate synthase, PfDHPS, pfPPK-DHPS, putative dihydropteroate synthase ortholog, pvdhps, Rv1207, synthase, dihydropteroate
KEGG pathways: Folate biosynthesis
MetaCyc pathways: tetrahydrofolate biosynthesis I; tetrahydrofolate biosynthesis II

Protein in Plasmodium falciparum: studied in [Triglia 1997, Chaparro 2001, Berglez 2004, Kasekarn 2004, Raman 2008, Lumb 2009, Rattanachuen 2009, Bacon 2009, Lau 2013]; Q27735 (fragment of dihydropteroate synthase) [Djaman 2007, de Beer 2006]; PPPK-DHPS (Q25704) (bifunctional 6-hydroxymethyl-7,8-dihydropterin pyrophosphokinase (HPPK) and dihydropteroate synthase, cf. EC 2.7.6.3) [Chitnumsub 2020]
Natural substrates and products in Plasmodium falciparum: 2-amino-4-hydroxy-6-hydroxymethyl-7,8-dihydropteridine diphosphate + 4-aminobenzoate -> diphosphate + 7,8-dihydropteroate [Triglia 1997, Djaman 2007, de Beer 2006]; (7,8-dihydropterin-6-yl)methyl diphosphate + 4-aminobenzoate -> diphosphate + 7,8-dihydropteroate [Lau 2013]; (7,8-dihydropterin-6-yl)methyl diphosphate + 4-aminobenzoate -> 7,8-dihydropteroate + diphosphate [Chitnumsub 2020]
Substrates and products in Plasmodium falciparum: 2-amino-4-hydroxy-6-hydroxymethyl-7,8-dihydropteridine + 4-aminobenzoate -> 7,8-dihydropteroate + diphosphate [Kasekarn 2004]; (2-amino-4-hydroxy-7,8-dihydropteridin-6-yl)methyl diphosphate + 4-aminobenzoate -> diphosphate + 7,8-dihydropteroate [Rattanachuen 2009]
Metals and ions in Plasmodium falciparum: KCl (0.4 M activates) [Kasekarn 2004]; Mg2+ (dependent on) [Kasekarn 2004]; NaCl (0.2 M activates) [Kasekarn 2004]; Mg2+ (10 mM used in assay conditions) [Chitnumsub 2020]
Inhibitors (-) in Plasmodium falciparum: dapsone [Triglia 1997, Kasekarn 2004]; sulfadoxine [Triglia 1997, Chaparro 2001, Kasekarn 2004, de Beer 2006]; sulfamethoxazole [Triglia 1997, Kasekarn 2004]; sulfathiazole (competitive to 4-aminobenzoate) [Triglia 1997]; pyrimethamine [Chaparro 2001, Djaman 2007]; dapsone (effective against wild-type enzyme and mutants A437G/K540E and A437G. Ineffective against mutants A437G/A581G, S436F/A437G/A613S and S436F/A437G/A613T) [Berglez 2004]; sulfacetamide (effective against wild-type enzyme and mutant enzymes A437G/K540E, A437G, A437G/A581G, S436F/A437G/A613S and S436F/A437G/A613T) [Berglez 2004]; sulfachloropyridazine (effective against wild-type enzyme and mutant enzymes A437G/K540E, A437G, A437G/A581G, S436F/A437G/A613S and S436F/A437G/A613T) [Berglez 2004]; sulfadimethoxine (effective against wild-type enzyme and mutant A437G. Ineffective against mutants A437G/A581G, A437G/K540E, S436F/A437G/A613S and S436F/A437G/A613T) [Berglez 2004]; sulfadoxine (effective against wild-type enzyme. Ineffective against mutants A437G, A437G/A581G, A437G/K540E, S436F/A437G/A613S and S436F/A437G/A613T. IC50 for wild-type enzyme: 0.071 mg/ml, IC50 for mutant enzyme A437G: 0.203 mg/ml, IC50 for mutant enzyme A437G/K540E: 0.423 mg/ml, IC50 for mutant enzyme A437G/A581G: 0.775 mg/ml, IC50 for mutant enzymes S436F/A437G/A613S and S436F/A437G/A613T is above 1 mg/ml) [Berglez 2004]; sulfamerazine (effective against wild-type enzyme and mutants A437G/K540E and A437G. Ineffective against mutants A437G/A581G, S436F/A437G/A613S and S436F/A437G/A613T) [Berglez 2004]; sulfamethoxazole (effective against wild-type enzyme and mutant A437G. Ineffective against mutants A437G/A581G, A437G/K540E, S436F/A437G/A613S and S436F/A437G/A613T) [Berglez 2004]; sulfamoxisole (effective against wild-type enzyme and mutant enzymes A437G/K540E, A437G, S436F/A437G/A613S and S436F/A437G/A613T. Ineffective against A437G/A581G) [Berglez 2004]; sulfanilamide (effective against wild-type enzyme and mutants A437G/K540E and A437G. Ineffective against mutants A437G/A581G, S436F/A437G/A613S and S436F/A437G/A613T) [Berglez 2004]; sulfaquinoxaline (effective against wild-type enzyme and mutant A437G. Ineffective against mutants A437G/A581G, A437G/K540E, S436F/A437G/A613S and S436F/A437G/A613T) [Berglez 2004]; sulfathiazole (effective against wild-type enzyme and mutants A437G/K540E and A437G. Ineffective against mutants A437G/A581G, S436F/A437G/A613S and S436F/A437G/A613T) [Berglez 2004]
Inhibitors (-) in Plasmodium falciparum: sulfisoxazole (effective against wild-type enzyme and mutant A437G. Ineffective against mutants A437G/A581G, A437G/K540E, S436F/A437G/A613S and S436F/A437G/A613T) [Berglez 2004]; sulfpyridine (effective against wild-type enzyme. Ineffective against mutants A437G, A437G/A581G, A437G/K540E, S436F/A437G/A613S and S436F/A437G/A613T) [Berglez 2004]; Guanidine HCl (0.25 M, 50% inhibition) [Kasekarn 2004]; KCl (above 0.4 M) [Kasekarn 2004]; NaCl (above 0.2 M) [Kasekarn 2004]; p-Aminosalicylic acid [Kasekarn 2004]; sulfacetamide [Kasekarn 2004]; sulfachloropyridazine [Kasekarn 2004]; Sulfadiazine [Kasekarn 2004]; sulfadimethoxine [Kasekarn 2004]; sulfamerazine [Kasekarn 2004]; sulfamethoxypyridazine [Kasekarn 2004]; sulfamoxole [Kasekarn 2004]; sulfanilamide [Kasekarn 2004]; sulfapyridine [Kasekarn 2004]; sulfaquinoxaline [Kasekarn 2004]; sulfathiazole [Kasekarn 2004]; sulfisoxazole [Kasekarn 2004]; Urea (0.9 M, 50% inhibition) [Kasekarn 2004]; sulfadoxine-pyrimethamine [Djaman 2007]; 7-amino-3-(1-carboxyethyl)-1-methyl-pyrimido (4,5-c)-pyridazine-4,5(1H,6H)-dione [Lumb 2009]; dapsone (inhibition of dihydropteroate synthase activity) [Chitnumsub 2020]; Pteroate (inhibition of dihydropteroate synthase activity) [Chitnumsub 2020]; sulfadimethoxine (inhibition of dihydropteroate synthase activity) [Chitnumsub 2020]; sulfadoxine (inhibition of dihydropteroate synthase activity) [Chitnumsub 2020]; sulfamethazine (inhibition of dihydropteroate synthase activity) [Chitnumsub 2020]; sulfamethoxazole (inhibition of dihydropteroate synthase activity) [Chitnumsub 2020]; sulfamonomethoxine (inhibition of dihydropteroate synthase activity) [Chitnumsub 2020]; sulfathiazole (inhibition of dihydropteroate synthase activity) [Chitnumsub 2020]
Ki in Plasmodium falciparum: KI values of sulfadoxine for recombinant enzymes [Triglia 1997]; 0.0006 mM for sulfathiazole [Kasekarn 2004]; 0.001 mM for dapsone [Kasekarn 2004]; 0.0015 mM for sulfachloropyridazine [Kasekarn 2004]; 0.0016 mM for sulfaquinoxaline [Kasekarn 2004]; 0.0018 mM for sulfadimethoxine [Kasekarn 2004]; 0.0019 mM for sulfapyridine [Kasekarn 2004]; 0.0027 mM for sulfamoxole [Kasekarn 2004]; 0.0033 mM for sulfamethoxypyridazine [Kasekarn 2004]; 0.0044 mM for sulfamethoxazole [Kasekarn 2004]; 0.0048 mM for sulfamerazine [Kasekarn 2004]; 0.0068 mM for Sulfadiazine [Kasekarn 2004]; 0.0076 mM for sulfisoxazole [Kasekarn 2004]; 0.0082 mM for p-Aminosalicylic acid [Kasekarn 2004]; 0.011 mM for sulfadoxine [Kasekarn 2004]; 0.0437 mM for sulfanilamide [Kasekarn 2004]; 0.0941 mM for sulfacetamide [Kasekarn 2004]; 0.0005 mM for sulfathiazole (wild type enzyme, at pH 9.0 and 37°C) [Chitnumsub 2020]; 0.0006 mM for Pteroate (mutant enzyme S436F/A437G/A613T, at pH 9.0 and 37°C) [Chitnumsub 2020]; 0.0006 mM for sulfamonomethoxine (wild type enzyme, at pH 9.0 and 37°C) [Chitnumsub 2020]; 0.0008 mM for dapsone (wild type enzyme, at pH 9.0 and 37°C) [Chitnumsub 2020]; 0.0008 mM for sulfamethazine (wild type enzyme, at pH 9.0 and 37°C) [Chitnumsub 2020]; 0.0008 mM for sulfadimethoxine (wild type enzyme, at pH 9.0 and 37°C) [Chitnumsub 2020]; 0.0009 mM for Pteroate (mutant enzyme S436F/A437G/A613S, at pH 9.0 and 37°C) [Chitnumsub 2020]; 0.001 mM for Pteroate (mutant enzyme S436A/A437G, at pH 9.0 and 37°C) [Chitnumsub 2020]; 0.0011 mM for dapsone (mutant enzyme K540E, at pH 9.0 and 37°C) [Chitnumsub 2020]; 0.0014 mM for dapsone (mutant enzyme A613S, at pH 9.0 and 37°C) [Chitnumsub 2020]; 0.0014 mM for Pteroate (wild type enzyme, at pH 9.0 and 37°C) [Chitnumsub 2020]; 0.0016 mM for sulfathiazole (mutant enzyme A437G, at pH 9.0 and 37°C) [Chitnumsub 2020]; 0.0016 mM for sulfamethazine (mutant enzyme A437G, at pH 9.0 and 37°C) [Chitnumsub 2020]; 0.0017 mM for Pteroate (mutant enzyme S436F/A613T, at pH 9.0 and 37°C) [Chitnumsub 2020]; 0.0018 mM for sulfamonomethoxine (mutant enzyme A437G, at pH 9.0 and 37°C) [Chitnumsub 2020]; 0.0019 mM for dapsone (mutant enzyme A437G, at pH 9.0 and 37°C) [Chitnumsub 2020]; 0.0024 mM for sulfadimethoxine (mutant enzyme A437G, at pH 9.0 and 37°C) [Chitnumsub 2020]; 0.003 mM for Pteroate (mutant enzyme A613T, at pH 9.0 and 37°C) [Chitnumsub 2020]; 0.003 mM for Pteroate (mutant enzyme K540E, at pH 9.0 and 37°C) [Chitnumsub 2020]; 0.0033 mM for Pteroate (mutant enzyme A613S, at pH 9.0 and 37°C) [Chitnumsub 2020]
Ki in Plasmodium falciparum: 0.0037 mM for Pteroate (mutant enzyme S436F/A613S, at pH 9.0 and 37°C) [Chitnumsub 2020]; 0.0038 mM for Pteroate (mutant enzyme A437G, at pH 9.0 and 37°C) [Chitnumsub 2020]; 0.0039 mM for dapsone (mutant enzyme A437G/K540E, at pH 9.0 and 37°C) [Chitnumsub 2020]; 0.0052 mM for sulfadoxine (mutant enzyme A613T, at pH 9.0 and 37°C) [Chitnumsub 2020]; 0.0069 mM for Pteroate (mutant enzyme A437G/K540E, at pH 9.0 and 37°C) [Chitnumsub 2020]; 0.007 mM for sulfadoxine (mutant enzyme A437G, at pH 9.0 and 37°C) [Chitnumsub 2020]; 0.007 mM for dapsone (mutant enzyme A613T, at pH 9.0 and 37°C) [Chitnumsub 2020]; 0.0071 mM for sulfamethazine (mutant enzyme A437G/K540E, at pH 9.0 and 37°C) [Chitnumsub 2020]; 0.0071 mM for sulfadoxine (wild type enzyme, at pH 9.0 and 37°C) [Chitnumsub 2020]; 0.0072 mM for sulfathiazole (mutant enzyme S436A/A437G, at pH 9.0 and 37°C) [Chitnumsub 2020]; 0.0091 mM for sulfamonomethoxine (mutant enzyme A437G/K540E, at pH 9.0 and 37°C) [Chitnumsub 2020]; 0.0092 mM for sulfadoxine (mutant enzyme A613S, at pH 9.0 and 37°C) [Chitnumsub 2020]; 0.014 mM for sulfadimethoxine (mutant enzyme S436A/A437G, at pH 9.0 and 37°C) [Chitnumsub 2020]; 0.014 mM for sulfamonomethoxine (mutant enzyme S436F/A437G/A613S, at pH 9.0 and 37°C) [Chitnumsub 2020]; 0.016 mM for sulfadimethoxine (mutant enzyme A437G/K540E, at pH 9.0 and 37°C) [Chitnumsub 2020]; 0.018 mM for sulfathiazole (mutant enzyme A437G/K540E, at pH 9.0 and 37°C) [Chitnumsub 2020]; 0.02 mM for sulfadoxine (mutant enzyme S436A/A437G, at pH 9.0 and 37°C) [Chitnumsub 2020]; 0.021 mM for sulfamethazine (mutant enzyme S436F/A437G/A613S, at pH 9.0 and 37°C) [Chitnumsub 2020]; 0.023 mM for sulfadoxine (mutant enzyme K540E, at pH 9.0 and 37°C) [Chitnumsub 2020]; 0.025 mM for sulfathiazole (mutant enzyme S436F/A437G/A613T, at pH 9.0 and 37°C) [Chitnumsub 2020]; 0.027 mM for sulfathiazole (mutant enzyme S436F/A437G/A613S, at pH 9.0 and 37°C) [Chitnumsub 2020]; 0.034 mM for sulfamethoxazole (wild type enzyme, at pH 9.0 and 37°C) [Chitnumsub 2020]; 0.035 mM for sulfamonomethoxine (mutant enzyme S436F/A437G/A613T, at pH 9.0 and 37°C) [Chitnumsub 2020]; 0.039 mM for Pteroate (mutant enzyme A581G, at pH 9.0 and 37°C) [Chitnumsub 2020]; 0.04 mM for dapsone (mutant enzyme A581G, at pH 9.0 and 37°C) [Chitnumsub 2020]; 0.04 mM for sulfadimethoxine (mutant enzyme S436F/A437G/A613S, at pH 9.0 and 37°C) [Chitnumsub 2020]; 0.058 mM for dapsone (mutant enzyme S436F/A437G/A613S, at pH 9.0 and 37°C) [Chitnumsub 2020]
Ki in Plasmodium falciparum: 0.058 mM for sulfamethazine (mutant enzyme S436F/A437G/A613T, at pH 9.0 and 37°C) [Chitnumsub 2020]; 0.07 mM for sulfadoxine (mutant enzyme A437G/K540E, at pH 9.0 and 37°C) [Chitnumsub 2020]; 0.084 mM for sulfadoxine (mutant enzyme S436F/A437G/A613S, at pH 9.0 and 37°C) [Chitnumsub 2020]; 0.086 mM for sulfadoxine (mutant enzyme S436F/A613S, at pH 9.0 and 37°C) [Chitnumsub 2020]; 0.116 mM for sulfadimethoxine (mutant enzyme S436F/A437G/A613T, at pH 9.0 and 37°C) [Chitnumsub 2020]; 0.124 mM for sulfadoxine (mutant enzyme S436F/A613T, at pH 9.0 and 37°C) [Chitnumsub 2020]; 0.153 mM for sulfamethoxazole (mutant enzyme A437G, at pH 9.0 and 37°C) [Chitnumsub 2020]; 0.156 mM for dapsone (mutant enzyme S436F/A437G/A613T, at pH 9.0 and 37°C) [Chitnumsub 2020]; 0.177 mM for dapsone (mutant enzyme S436F/A613S, at pH 9.0 and 37°C) [Chitnumsub 2020]; 0.192 mM for dapsone (mutant enzyme S436F/A613T, at pH 9.0 and 37°C) [Chitnumsub 2020]; 0.196 mM for sulfadoxine (mutant enzyme S436F/A437G/A613T, at pH 9.0 and 37°C) [Chitnumsub 2020]; 0.198 mM for sulfadoxine (mutant enzyme A581G, at pH 9.0 and 37°C) [Chitnumsub 2020]; 0.462 mM for sulfamethoxazole (mutant enzyme S436F/A437G/A613S, at pH 9.0 and 37°C) [Chitnumsub 2020]; 0.48 mM for sulfamethoxazole (mutant enzyme A437G/K540E, at pH 9.0 and 37°C) [Chitnumsub 2020]; 0.731 mM for sulfamethoxazole (mutant enzyme S436F/A437G/A613T, at pH 9.0 and 37°C) [Chitnumsub 2020]
KM in Plasmodium falciparum: values for recombinant enzymes [Triglia 1997]; 0.00122 mM for 2-Amino-4-hydroxy-6-hydroxymethyl-7,8-dihydropteridine [Kasekarn 2004]; 0.00125 mM for 4-Aminobenzoate [Kasekarn 2004]; 0.0026 mM for p-Aminobenzoate (mutant DELTA257-306) [Rattanachuen 2009]; 0.0036 mM for (2-amino-4-hydroxy-7,8-dihydropteridin-6-yl)methyl diphosphate (mutant DELTA257-306) [Rattanachuen 2009]; 0.0039 mM for p-Aminobenzoate (wild type) [Rattanachuen 2009]; 0.0063 mM for (2-amino-4-hydroxy-7,8-dihydropteridin-6-yl)methyl diphosphate (mutant DELTA247-306) [Rattanachuen 2009]; 0.00708 mM for p-Aminobenzoate (mutant DELTA74-80) [Rattanachuen 2009]; 0.008 mM for p-Aminobenzoate (mutant DELTA247-306) [Rattanachuen 2009]; 0.0148 mM for (2-amino-4-hydroxy-7,8-dihydropteridin-6-yl)methyl diphosphate (wild type) [Rattanachuen 2009]; 0.0514 mM for (2-amino-4-hydroxy-7,8-dihydropteridin-6-yl)methyl diphosphate (mutant DELTA74-80) [Rattanachuen 2009]; 0.00033 mM for 4-Aminobenzoate (mutant enzyme A437G, at pH 9.0 and 37°C) [Chitnumsub 2020]; 0.00034 mM for 4-Aminobenzoate (mutant enzyme S436A/A437G, at pH 9.0 and 37°C) [Chitnumsub 2020]; 0.00046 mM for 4-Aminobenzoate (mutant enzyme S436F/A437G/A613S, at pH 9.0 and 37°C) [Chitnumsub 2020]; 0.00062 mM for 4-Aminobenzoate (mutant enzyme A437G/K540E, at pH 9.0 and 37°C) [Chitnumsub 2020]; 0.00101 mM for 4-Aminobenzoate (mutant enzyme A613T, at pH 9.0 and 37°C) [Chitnumsub 2020]; 0.00132 mM for 4-Aminobenzoate (mutant enzyme S436F/A437G/A613T, at pH 9.0 and 37°C) [Chitnumsub 2020]; 0.00149 mM for 4-Aminobenzoate (wild type enzyme, at pH 9.0 and 37°C) [Chitnumsub 2020]; 0.00151 mM for 4-Aminobenzoate (mutant enzyme K540E, at pH 9.0 and 37°C) [Chitnumsub 2020]; 0.00217 mM for 4-Aminobenzoate (mutant enzyme S436F/A613S, at pH 9.0 and 37°C) [Chitnumsub 2020]; 0.00223 mM for 4-Aminobenzoate (mutant enzyme A613S, at pH 9.0 and 37°C) [Chitnumsub 2020]; 0.00245 mM for 4-Aminobenzoate (mutant enzyme S436F/A613T, at pH 9.0 and 37°C) [Chitnumsub 2020]; 0.00443 mM for 4-Aminobenzoate (mutant enzyme A581G, at pH 9.0 and 37°C) [Chitnumsub 2020]
kcat in Plasmodium falciparum: 0.032 s-1 for (2-amino-4-hydroxy-7,8-dihydropteridin-6-yl)methyl diphosphate (mutant DELTA74-80) [Rattanachuen 2009]; 0.035 s-1 for (2-amino-4-hydroxy-7,8-dihydropteridin-6-yl)methyl diphosphate (mutant DELTA257-306) [Rattanachuen 2009]; 0.068 s-1 for (2-amino-4-hydroxy-7,8-dihydropteridin-6-yl)methyl diphosphate (mutant DELTA247-306) [Rattanachuen 2009]; 0.069 s-1 for (2-amino-4-hydroxy-7,8-dihydropteridin-6-yl)methyl diphosphate (wild type) [Rattanachuen 2009]; 0.0057 s-1 for 4-Aminobenzoate (mutant enzyme A437G/K540E, at pH 9.0 and 37°C) [Chitnumsub 2020]; 0.0075 s-1 for 4-Aminobenzoate (mutant enzyme S436A/A437G, at pH 9.0 and 37°C) [Chitnumsub 2020]; 0.0077 s-1 for 4-Aminobenzoate (mutant enzyme S436F/A437G/A613S, at pH 9.0 and 37°C) [Chitnumsub 2020]; 0.01 s-1 for 4-Aminobenzoate (mutant enzyme A613T, at pH 9.0 and 37°C) [Chitnumsub 2020]; 0.01 s-1 for 4-Aminobenzoate (mutant enzyme S436F/A613T, at pH 9.0 and 37°C) [Chitnumsub 2020]; 0.011 s-1 for 4-Aminobenzoate (mutant enzyme K540E, at pH 9.0 and 37°C) [Chitnumsub 2020]; 0.012 s-1 for 4-Aminobenzoate (mutant enzyme A613S, at pH 9.0 and 37°C) [Chitnumsub 2020]; 0.0137 s-1 for 4-Aminobenzoate (mutant enzyme S436F/A437G/A613T, at pH 9.0 and 37°C) [Chitnumsub 2020]; 0.014 s-1 for 4-Aminobenzoate (mutant enzyme S436F/A613S, at pH 9.0 and 37°C) [Chitnumsub 2020]; 0.015 s-1 for 4-Aminobenzoate (wild type enzyme, at pH 9.0 and 37°C) [Chitnumsub 2020]; 0.02 s-1 for 4-Aminobenzoate (mutant enzyme A437G, at pH 9.0 and 37°C) [Chitnumsub 2020]; 0.029 s-1 for 4-Aminobenzoate (mutant enzyme A581G, at pH 9.0 and 37°C) [Chitnumsub 2020]
kcat/KM in Plasmodium falciparum: 1.08 mM-1 s-1 for (2-amino-4-hydroxy-7,8-dihydropteridin-6-yl)methyl diphosphate (mutant DELTA247-306) [Rattanachuen 2009]; 4.7 mM-1 s-1 for (2-amino-4-hydroxy-7,8-dihydropteridin-6-yl)methyl diphosphate (wild type) [Rattanachuen 2009]; 5.86 mM-1 s-1 for (2-amino-4-hydroxy-7,8-dihydropteridin-6-yl)methyl diphosphate (mutant DELTA257-306) [Rattanachuen 2009]; 6.23 mM-1 s-1 for (2-amino-4-hydroxy-7,8-dihydropteridin-6-yl)methyl diphosphate (mutant DELTA74-80) [Rattanachuen 2009]; 4.08 mM-1 s-1 for 4-Aminobenzoate (mutant enzyme S436F/A613T, at pH 9.0 and 37°C) [Chitnumsub 2020]; 5.38 mM-1 s-1 for 4-Aminobenzoate (mutant enzyme A613S, at pH 9.0 and 37°C) [Chitnumsub 2020]; 6.45 mM-1 s-1 for 4-Aminobenzoate (mutant enzyme S436F/A613S, at pH 9.0 and 37°C) [Chitnumsub 2020]; 6.55 mM-1 s-1 for 4-Aminobenzoate (mutant enzyme A581G, at pH 9.0 and 37°C) [Chitnumsub 2020]; 7.28 mM-1 s-1 for 4-Aminobenzoate (mutant enzyme K540E, at pH 9.0 and 37°C) [Chitnumsub 2020]; 9.13 mM-1 s-1 for 4-Aminobenzoate (mutant enzyme A437G/K540E, at pH 9.0 and 37°C) [Chitnumsub 2020]; 9.9 mM-1 s-1 for 4-Aminobenzoate (mutant enzyme A613T, at pH 9.0 and 37°C) [Chitnumsub 2020]; 10.17 mM-1 s-1 for 4-Aminobenzoate (wild type enzyme, at pH 9.0 and 37°C) [Chitnumsub 2020]; 10.35 mM-1 s-1 for 4-Aminobenzoate (mutant enzyme S436F/A437G/A613T, at pH 9.0 and 37°C) [Chitnumsub 2020]; 16.67 mM-1 s-1 for 4-Aminobenzoate (mutant enzyme S436F/A437G/A613S, at pH 9.0 and 37°C) [Chitnumsub 2020]; 21.43 mM-1 s-1 for 4-Aminobenzoate (mutant enzyme S436A/A437G, at pH 9.0 and 37°C) [Chitnumsub 2020]; 60.6 mM-1 s-1 for 4-Aminobenzoate (mutant enzyme A437G, at pH 9.0 and 37°C) [Chitnumsub 2020]
Specific activity in Plasmodium falciparum: 0.0106 µmol/min/mg [Kasekarn 2004]
Function in Plasmodium falciparum: malfunction (prevalence and frequency of the dihydropteroate synthetase mutations associated with sulfadoxine-pyrimethamine resistance in southern Mozambique are examined between 1999 and 2004. The dihydropteroate synthetase double mutation frequency peaks in 2001 but declines to baseline levels by 2004. Parasites with both dihydrofolate reductase triple and dihydropteroate synthetase double mutations increase in 2001 but decrease by 2004. The peaking of sulfadoxine-pyrimethamine resistance markers in 2001 coincides with a sulfadoxine-pyrimethamine-resistant malaria epidemic in neighboring KwaZulu-Natal, South Africa. The decline in dihydropteroate synthetase (but not dihydrofolate reductase) mutations correspond with replacement of sulfadoxine-pyrimethamine with artemether-lumefantrine as malaria treatment policy in KwaZulu-Natal) [Raman 2008]
Source tissue in Plasmodium falciparum: bloodstream form [Djaman 2007]
Variants in Plasmodium falciparum: A437G (mutant enzyme is resistant against inhibition by sulfadoxine and sulfpyridine (inhibitors of wild-type enzyme)) [Berglez 2004]; A437G/A581G (mutant enzyme is resistant against inhibition by sulfadoxine, sulfpyridine, sulfadimethoxine, sulfamethoxazole, sulfaquinoxaline and sulfisoxazole (inhibitors of wild-type enzyme)) [Berglez 2004]; A437G/K540E (sulfadoxine, sulfpyridine, sulfadimethoxine, sulfamethoxazole, sulfaquinoxaline, sulfisoxazole, sulfanilamide, sulfamerazine, sulfathiazole, dapsone, sulfamoxisole, sulfachloropyridazine and sulfacetamide (inhibitors of wild-type enzyme)) [Berglez 2004]; S436F/A437G/A613S (sulfadoxine, sulfpyridine, sulfadimethoxine, sulfamethoxazole, sulfaquinoxaline, sulfisoxazole, sulfanilamide, sulfamerazine, sulfathiazole and dapsone (inhibitors of wild-type enzyme)) [Berglez 2004]; S436F/A437G/A613T (sulfadoxine, sulfpyridine, sulfadimethoxine, sulfamethoxazole, sulfaquinoxaline, sulfisoxazole, sulfanilamide, sulfamerazine, sulfathiazole and dapsone (inhibitors of wild-type enzyme)) [Berglez 2004]; A437G (little association with between mutantion and sulfa drug resistance in patients) [Djaman 2007]; A613S (little association with between mutantion and sulfa drug resistance in patients) [Djaman 2007]; assessment of mutations in DHPS in West Africa [Djaman 2007]; S436A (little association with between mutantion and sulfa drug resistance in patients) [Djaman 2007]; K540N (parasites collected during October 2005 have mutations associated with a lower level of pyrimethamine resistance and a higher level of sulfadoxine resistance, as well as a novel K540N mutation in PfDHPS gene. The emergence of this parasite population coincides with the widespread use of an additional antifolate drug, trimethoprim-sulfamethoxazole, to treat other infections during January-March 2005) [Lumb 2009]; DELTA247-306 (deletion of the parasite-specific insertion: Km values for (2-amino-4-hydroxy-7,8-dihydropteridin-6-yl)methyl diphosphate and p-aminobenzoate are increased compared to mutant DELTA257-306 but still decreased compared to wild type, catalytic efficacy (kcat) is comparable to wild type) [Rattanachuen 2009]; DELTA257-306 (deletion of the parasite-specific insertion: Km values for (2-amino-4-hydroxy-7,8-dihydropteridin-6-yl)methyl diphosphate and p-aminobenzoate are significantly decreased compared to wild type, catalytic efficacy (kcat) is at least 2fold decreased compared to wild type) [Rattanachuen 2009]
Variants in Plasmodium falciparum: DELTA74-80 (deletion of the parasite-specific insertion: Km values for (2-amino-4-hydroxy-7,8-dihydropteridin-6-yl)methyl diphosphate and p-aminobenzoate are 2 to 3 fold higher compared to wild type, catalytic efficacy (kcat) is at least 2fold decreased compared to wild type) [Rattanachuen 2009]; DELTA74-86 (no DHPS activity is detected) [Rattanachuen 2009]; K540E (correlation of polymorphisms in Plasmodium falciparum dihydropteroate synthase and in vitro parasite susceptibility to sulfadoxine and pyrimethamine and in vivo treatment are analyzed: Patients with the dihydropteroate synthase K540E mutation are 2.6times as likely to fail treatment compared to patients having wild-type form form) [Bacon 2009]; A437G (mutant enzyme shows increased affinity for 4-aminobenzoate along with reduced binding and efficacy of sulfa drugs. (kcat/Km) for 4-aminobenzoate is increased by 6fold. Mutation enhances the dynamic flexibility of loop D2) [Chitnumsub 2020]; A437G/K540E (the mutations slightly decrease the catalytic efficiency (kcat/Km) of the enzyme with 4-aminobenzoate as substrate) [Chitnumsub 2020]; A581G (the mutation strongly decreases the catalytic efficiency (kcat/Km) of the enzyme with 4-aminobenzoate as substrate) [Chitnumsub 2020]; A613S (the mutation strongly decreases the catalytic efficiency (kcat/Km) of the enzyme with 4-aminobenzoate as substrate) [Chitnumsub 2020]; A613T (the mutation slightly decreases the catalytic efficiency (kcat/Km) of the enzyme with 4-aminobenzoate as substrate) [Chitnumsub 2020]; K540E (the mutation strongly decreases the catalytic efficiency (kcat/Km) of the enzyme with 4-aminobenzoate as substrate) [Chitnumsub 2020]; S436A/A437G (the mutations increase the catalytic efficiency (kcat/Km) of the enzyme by 1.6fold with 4-aminobenzoate as substrate) [Chitnumsub 2020]; S436F/A437G/A613S (the mutations increase the catalytic efficiency (kcat/Km) of the enzyme by 2fold with 4-aminobenzoate as substrate) [Chitnumsub 2020]; S436F/A437G/A613T (the triple mutant exhibits lower Km value for 4-aminobenzoate than the wild type enzyme. The mutations slightly increase the catalytic efficiency (kcat/Km) of the enzyme) [Chitnumsub 2020]; S436F/A613S (the mutations strongly decrease the catalytic efficiency (kcat/Km) of the enzyme with 4-aminobenzoate as substrate) [Chitnumsub 2020]; S436F/A613T (the mutations strongly decrease the catalytic efficiency (kcat/Km) of the enzyme with 4-aminobenzoate as substrate) [Chitnumsub 2020]
Subunits in Plasmodium falciparum: tetramer [Kasekarn 2004]; x * 86000, SDS-PAGE [Chitnumsub 2020]
Molecular weight in Plasmodium falciparum: 222000 Da (gel filtration) [Triglia 1997]; 83000 Da (bifunctional hydroxymethyldihydropterin pyrophosphokinase-dihydropteroate synthase, gel filtration) [Kasekarn 2004]; 86000 Da [Chitnumsub 2020]
pH optimum in Plasmodium falciparum: 10 [Kasekarn 2004]; 9 (assay at) [Rattanachuen 2009]
pH range in Plasmodium falciparum: 8.5-10.5 (pH 8.5: about 40% of maximal activity, pH 10.5: about 85% of maximal activity) [Kasekarn 2004]
Temperature optimum in Plasmodium falciparum: 37 °C (assay at) [Triglia 1997, Rattanachuen 2009]; 37-45 °C [Kasekarn 2004]
Temperature range in Plasmodium falciparum: 30-55 °C (30°C: about 40% of maximal activity, 55°C: about 10% of maximal activity) [Kasekarn 2004]
pI in Plasmodium falciparum: 7.11 (recombinant hydroxymethyldihydropterin pyrophosphokinase-dihydropteroate synthase) [Kasekarn 2004]
Thermal stability in Plasmodium falciparum: 55 °C (inactivation above) [Kasekarn 2004]
Storage in Plasmodium falciparum: -20°C and -80°C stable for 3 months in 20 mM TrisHCl, pH 8.0 buffer containing 10% or 20% glycerol [Kasekarn 2004]; -20°C or -80°C, in buffer without glycerol, 30% and 50% of the enzyme activity is lost when stored for 6 months [Kasekarn 2004]
Crystal structure in Plasmodium falciparum: more putative structural model of five mutations in DHPS to explain sulfadoxine resistance, structural model based on crystal structures of Saccharomyces cerevisiae (PPPK-DHPS), Mycobacterium tuberculosis (DHPS), Bacillus anthracis (DHPS), and Escherichia coli (PPPK) [de Beer 2006]; HPPK-DHPS from wild type and sulfa-resistant parasites, in complex with pteroate, sulfathiazole-dihydropteroate, and sulfadoxine-dihydropteroate, microbatch method, using 0.1 mM bicine pH 9.0, 0.5-0.6 M calcium acetate-Ca(OAc)2, 20% (w/v) PEG 4000 at 25°C [Chitnumsub 2020]; structures of the enzyme from wild-type and sulfa-resistant mutants, both as apoenzyme and as complexes with pteroate and sulfa derivatives. Pteroate stays in active sites without steric constraint. In contrast, parts of the sulfa compounds situated outside of the substrate envelope are in the vicinity of the resistance mutations. Steric conflict between compound and mutant residue along with increased flexibility of loop D2 in the mutants can account for the reduced compound binding affinity to the mutants [Chitnumsub 2020]
Cloning in Plasmodium falciparum: expression in Escherichia coli [Triglia 1997]; expressed under the control of the T5 promoter in a DHPS-deficient Escherichia coli strain [Kasekarn 2004]; expressed in Escherichia coli [Rattanachuen 2009]; expressed in Escherichia coli Rosetta(DE3)pLysS cells [Chitnumsub 2020]
Purification in Plasmodium falciparum: enzyme from recombinant clones in Sephacryl S-300 HR, enzyme isolated form Escherichia coli, several chromatographic columns [Triglia 1997]; recombinant hydroxymethyldihydropterin pyrophosphokinase-dihydropteroate synthase [Kasekarn 2004]; Ni-Sepharose column chromatography [Chitnumsub 2020]
Names used in Plasmodium falciparum: hydroxymethyldihydropterin pyrophosphokinase-dihydropteroate synthase (bifunctional enzyme) [Kasekarn 2004]; pfPPK-DHPS (recombinant hydroxymethyldihydropterin pyrophosphokinase-dihydropteroate synthase) [Kasekarn 2004]; 7,8-dihydropteroate synthase [Djaman 2007, de Beer 2006, Chitnumsub 2020]; DHPS [Djaman 2007, de Beer 2006, Raman 2008, Rattanachuen 2009, Bacon 2009, Lau 2013]; dihydropteroate synthetase [Djaman 2007, de Beer 2006]; dihydropteroate synthase [Raman 2008, Lumb 2009, Rattanachuen 2009, Bacon 2009]; PfDHPS [Lumb 2009]; 6-hydroxymethyl-7,8-dihydropterin pyrophosphokinase-dihydropteroate synthase (bifunctional enzyme) [Chitnumsub 2020]; HPPK-DHPS (bifunctional enzyme with hydroxymethyldihydropterin diphosphokinase and dihydropteroate synthase activities) [Chitnumsub 2020]; PPPK-DHPS [Chitnumsub 2020]

References:
[Triglia 1997] Triglia, T.; Menting, J.G.T.; Wilson, C.; Cowman, A.F. Mutations in dihydropteroate synthase are responsible for sulfone and sulfonamide resistance in Plasmodium falciparum (1997), Proc. Natl. Acad. Sci. USA, 94, 13944-13949.
[Chaparro 2001] Chaparro, J.; Rojas, M.O.; Wasserman, M. Plasmodium falciparum: underestimation of dihydrofolate reductase and dihydropteroate synthase polymorphism in field samples: a technical shortcoming of nested PCR assays with mutation-specific primers (2001), Exp. Parasitol., 99, 115-122.
[Berglez 2004] Berglez, J.; Iliades, P.; Sirawaraporn, W.; Coloe, P.; Macreadie, I. Analysis in Escherichia coli of Plasmodium falciparum dihydropteroate synthase (DHPS) alleles implicated in resistance to sulfadoxine (2004), Int. J. Parasitol., 34, 95-100.
[Kasekarn 2004] Kasekarn, W.; Sirawaraporn, R.; Chahomchuen, T.; Cowman, A.F.; Sirawaraporn, W. Molecular characterization of bifunctional hydroxymethyldihydropterin pyrophosphokinase-dihydropteroate synthase from Plasmodium falciparum (2004), Mol. Biochem. Parasitol., 137, 43-53.
[Djaman 2007] Djaman, J.A.; Mazabraud, A.; Basco, L. Sulfadoxine-pyrimethamine susceptibilities and analysis of the dihydrofolate reductase and dihydropteroate synthase of Plasmodium falciparum isolates from Cote d'Ivoire (2007), Ann. Trop. Med. Parasitol., 101, 103-112.
[de Beer 2006] de Beer, T.A.; Louw, A.I.; Joubert, F. Elucidation of sulfadoxine resistance with structural models of the bifunctional Plasmodium falciparum dihydropterin pyrophosphokinase-dihydropteroate synthase (2006), Bioorg. Med. Chem., 14, 4433-4443.
[Raman 2008] Raman, J.; Sharp, B.; Kleinschmidt, I.; Roper, C.; Streat, E.; Kelly, V.; Barnes, K.I. Differential effect of regional drug pressure on dihydrofolate reductase and dihydropteroate synthetase mutations in southern Mozambique (2008), Am. J. Trop. Med. Hyg., 78, 256-261.
[Lumb 2009] Lumb, V.; Das, M.K.; Mittra, P.; Ahmed, A.; Kumar, M.; Kaur, P.; Dash, A.P.; Singh, S.S.; Sharma, Y.D. Emergence of an unusual sulfadoxine-pyrimethamine resistance pattern and a novel K540N mutation in dihydropteroate synthetase in Plasmodium falciparum isolates obtained from Car Nicobar Island, India, after the 2004 Tsunami (2009), J. Infect. Dis., 199, 1064-1073.
[Rattanachuen 2009] Rattanachuen, W.; Joensson, M.; Swedberg, G.; Sirawaraporn, W. Probing the roles of non-homologous insertions in the N-terminal domain of Plasmodium falciparum hydroxymethylpterin pyrophosphokinase-dihydropteroate synthase (2009), Mol. Biochem. Parasitol., 168, 135-142.
[Bacon 2009] Bacon, D.; Tang, D.; Salas, C.; Roncal, N.; Lucas, C.; Gerena, L.; Tapia, L.; Llanos-Cuentas, A.; Garcia, C.; Solari, L.; Kyle, D.; Magill, A. Effects of point mutations in Plasmodium falciparum dihydrofolate reductase and dihydropterate synthase genes on clinical outcomes and in vitro susceptibility to sulfadoxine and pyrimethamine (2009), PLoS ONE, 4, e6762.
[Lau 2013] Lau, T.Y.; Sylvi, M.; William, T. Mutational analysis of Plasmodium falciparum dihydrofolate reductase and dihydropteroate synthase genes in the interior division of Sabah, Malaysia (2013), Malar. J., 12, 445.
[Chitnumsub 2020] Chitnumsub, P.; Jaruwat, A.; Talawanich, Y.; Noytanom, K.; Liwnaree, B.; Poen, S.; Yuthavong, Y. The structure of Plasmodium falciparum hydroxymethyldihydropterin pyrophosphokinase-dihydropteroate synthase reveals the basis of sulfa resistance (2020), FEBS J., 287, 3273-3297 .